KTR3 (SGD:S000000409)
GO-CAM causal activity model. Organism: Saccharomyces cerevisiae S288C.

Annotated activities:
- KTR3 has mannosyltransferase activity [PMID 9182588]
- KTR3 acts in protein O-linked glycosylation [PMID 9182588]
- KTR3 acts in N-glycan processing [PMID 9182588]
Other statements:
- KTR3 (located in cytoplasm) [PMID 22842922]
- KTR3 (located in fungal-type vacuole membrane) [PMID 22842922]
- KTR3 (located in fungal-type vacuole) [PMID 26928762]
- KTR3 (located in nucleus) [PMID 22842922]